Relations of Homo sapiens 5-O-phosphonato-alpha-D-ribofuranosyl diphosphate(5-) in HumanCyc, through Pathway Commons
These relations were computed from reaction records, so a cited paper may support only one of the underlying steps.

5-O-phosphonato-alpha-D-ribofuranosyl diphosphate(5-) is produced from diphosphoric acid; uridine 5'-monophosphate(2-).
5-O-phosphonato-alpha-D-ribofuranosyl diphosphate(5-) reacts with nicotinate.